Organism: Chlamydia caviae (strain ATCC VR-813 / DSM 19441 / 03DC25 / GPIC) (Chlamydophila caviae)

Sub-pathway: AMP from ADP
Step 1 of 1: Adenylate kinase, gene adk (CCA_00535), UniProt Q822Z1, EC 2.7.4.3
  AMP + ATP = 2 ADP [RHEA:12973]
  Location: Cytoplasm
  Evidence for the pathway: by sequence model

Pathway: AMP biosynthesis via salvage pathway (purine metabolism) in Chlamydia caviae (strain ATCC VR-813 / DSM 19441 / 03DC25 / GPIC) (Chlamydophila caviae).
